TPD52L3
Organism: Homo sapiens
Identifier: Q96J77
Protein name: Tumor protein D55

Regulation collected from pathway and interaction resources:
1. Binding partners, no direction known: NFIC [HPRD, SPIKE; PMID 16189514, 17145710]; TPD52 [HINT, HPRD, IntAct, SPIKE; PMID 16631610, 33961781, 17145710]; TPD52L1 [HINT, HPRD, IntAct, SPIKE; PMID 16631610, 33961781, 17145710]; TPD52L2 [HINT, HPRD, SPIKE; PMID 16631610, 33961781, 17145710]

Intercellular roles and location: intracellular